EC 1.11.1.13: manganese peroxidase

Reaction catalysed:
- 2 Mn(2+) + H2O2 + 2 H(+) = 2 Mn(3+) + 2 H2O
Other names: Mn-dependent peroxidase
Comments:
- The enzyme from white rot basidiomycetes is involved in the oxidative degradation of lignin.
- The enzyme oxidizes a bound Mn(2+) ion to Mn(3+) in the presence of hydrogen peroxide.
- The product, Mn(3+), is released from the active site in the presence of a chelator (mostly oxalate and malate) that stabilizes it against disproportionation to Mn(2+) and insoluble Mn(4+).
- The complexed Mn(3+) ion can diffuse into the lignified cell wall, where it oxidizes phenolic components of lignin and other organic substrates.
- It is inactive with veratryl alcohol or nonphenolic substrates.
Class: Oxidoreductases (EC 1.-.-.-) > Acting on a peroxide as acceptor (EC 1.11.-.-) > Peroxidases (EC 1.11.1.-)
Rhea reactions: 2 Mn(2+) + H2O2 + 2 H(+) = 2 Mn(3+) + 2 H2O (RHEA:22776)
Cofactors recorded on its proteins: Ca(2+) (6), heme b (6)

Swiss-Prot proteins (7 in 3 organisms):
- Irpex lacteus (Milk-white toothed polypore) (Polyporus tulipiferae): P83918
- Phanerodontia chrysosporium (White-rot fungus) (Sporotrichum pruinosum): MNP1 (Q02567), P78733, P19136, Q9URB1
- Phlebia radiata (Wrinkled crust fungus): mnp2 (Q70LM3), mnp3 (Q96TS6)
